Organism: Mycobacterium tuberculosis H37Rv
Source: RegPrecise 3
Regulator type: RNA regulatory element
Size: 4 genes in 2 operons
Method: comparative genomics reconstruction; positions are relative to the first gene's start codon

Regulated operons:
Operon cbtG-cbiP-cobU
  Element: CGCTCAACGTGCAAA... at -336 (score 81.4)
  cbtG (Rv0256c): Predicted cobalt transporter
  cbiP (Rv0255c): Cobyric acid synthase
  cobU (Rv0254c): Adenosylcobinamide-phosphate guanylyltransferase (EC 2.7.7.62)
Operon metE
  Element: GAGAGGGAACCTGGT... at -305 (score 68.2)
  metE (Rv1133c): 5-methyltetrahydropteroyltriglutamate--homocysteine methyltransferase (EC 2.1.1.14)

Regulon: Cobalamin regulon
Biological process: Cobalamin biosynthesis
Effector: Adenosylcobalamin
Regulator family: RF00174
Regulog: Cobalamin - Mycobacteriaceae
